Text mining of the figure suggests these Homo sapiens genes: SLC7A11, MPST, GCGR

Caption: Glucagon has an intricate role in pNET cell survival and tumour progression. (A) Noteworthy is glucagon’s capacity to interact with both the GCGR and GLP-1R, introducing complexities to its role in cancer biology and potentially subverting disease-favouring mechanisms. Our findings confirm heightened GCGR expression in pNET cell lines (BON-1 and QGP-1) under glucose deprivation, especially in hyperglucagonemic conditions. Additionally, we observe significant GCGR expression in non-malignant pancreatic α-TC1 cells under normal physiological glucagon concentrations. This study uncovers the influence of glucagon on the MAPK pathway, evidenced by increased pERK1/2 levels in BON-1 and QGP-1 cells under glucagon stimulation during glucose deprivation. Examining the impact of glucagon on cell features, certain malignant cells, such as BON-1, which does not produce glucose, exhibit increased metabolic viability and proliferation in glucose-deprived conditions under hyperglucagonemia-compatible concentrations. (B) Metabolic remodelling, explored via NMR spectroscopy, reveals increased levels of arginine, glutamine, lactate, alanine, pyroglutamate, and serine in pNET cell lines under high-glucose conditions. In glucose scarcity, alanine and glutamine decrease, potentially diverting to gluconeogenesis, while pyruvate increases. BON-1 cells do not produce glucose, but interestingly, QGP-1 cells and α-TC1 cells do, further enhanced by glucagon in α-TC1 cells. (C) Genetic mechanisms and metabolic shifts in pNETs are comprehensively explored, highlighting increased SGLT1/SLC5A1 and GLUT1/SLC2A1 expression in response to glucagon under glucose deprivation. Investigating gluconeogenesis, the findings highlight its significance in pNET cells, especially concerning the influence of glucagon, under which PEPCK expression is increased. Cysteine and oxidative stress-related metabolism reveal downregulation of xCT/SLC7A11 and MPST expression in both BON-1 and QGP-1 cells under glucagon’s influence, independent of glucose conditions. (D) Investigating GCGR expression in pNETs uncovers potential therapeutic insights, with an observed inverse association between GCGR intensity staining and tumour grade. Despite grade 3 tumour variability, GCGR positivity in pNETs implies a biological role. Reduced GLP-1R expression in pNETs, in contrast to normal tissue, indicates modified glucagon functioning patterns that favour GCGR. Among the 60 cases, 91.7% (55/60) were GCGR-positive, while 30% (18/60) were GLP-1R-positive. This comprehensive investigation deepens our comprehension of the multifaceted role of glucagon in pNETs, providing insights for potential targeted therapeutic interventions
Paper: Glucagon and Glucose Availability Influence Metabolic Heterogeneity and Malignancy in Pancreatic Neuroendocrine Tumour (pNET) Cells: Novel Routes for Therapeutic Targeting. Bárbara Ferreira, et al. Molecules. 2025 Jul;30(13). PMC12251001, F6
Pathway figure: Glucagon has an intricate role in pNET cell survival and tumour progression
